Itih1 (MGI:MGI:96618)
Organism: Mus musculus
Type: Gene Ontology causal activity model

Annotated activities:
- Itih1 acts causally upstream of or within extracellular matrix organization [direct assay: PMID 17675295]
- Itih1 has protein binding; input Ptx3 [physical interaction: PMID 17675295]
Other statements:
- Itih1 (located in extracellular matrix) [direct assay: PMID 17675295]